Enzyme: Deleted entry
EC 3.2.1.27
Class: Hydrolases > Glycosylases > Glycosidases, i.e. enzymes that hydrolyse O- and S-glycosyl compounds

Comment
  Deleted entry: alpha-1,3-glucosidase

History
  EC 3.2.1.27 created 1961, deleted 1972
